The BR perception, signaling initiation, and regulation of the signal transduction in rice and other monocots
Exploring the Brassinosteroid Signaling in Monocots Reveals Novel Components of the Pathway and Implications for Plant Breeding. Damian Gruszka. Int J Mol Sci. 2020 Jan;21(1):354. PMC6982108, F1

Model of the BR perception, signaling initiation, and regulation of the signal transduction in rice and other monocots. The BR molecule is depicted as the white circle with the ‘BR’ letters in it. Double black line represents the plasma membrane. Transcription factors are shown as ovals, other proteins are depicted as rectangles. Green arrows indicate stimulation, whereas red lines with the bullet points represent suppression. Detailed description is given in the text. Some of the BR responses and interactions were described in barley (A) and sorghum (B).

Candidate Homo sapiens genes, from OCR of the figure and alias matching: ELF1, MAPK14, MAPK3, MAPK8, MAPK11, MAPK13, MAPK12, MAPK1, MAPK9, MAPK10, IFITM5, RASA4, ARL1, CYCS, ARF4, BAK1
